Organism: Salmonella paratyphi A (strain ATCC 9150 / SARB42)

Sub-pathway: CTP from cytidine
Step 1 of 3: Uridine kinase, gene udk (SPA0744), UniProt Q5PDX6, EC 2.7.1.48
  uridine + ATP = UMP + ADP + H(+) [RHEA:16825]
  cytidine + ATP = CMP + ADP + H(+) [RHEA:24674]
  Location: Cytoplasm
  Evidence for the pathway: by sequence model

Pathway: CTP biosynthesis via salvage pathway (pyrimidine metabolism) in Salmonella paratyphi A (strain ATCC 9150 / SARB42).
